Protein: ZNF420 (zinc finger protein 420)
Organism: Homo sapiens
Source: PhosphoSitePlus regulatory sites
Protein type: C2H2-type zinc finger protein; Transcription factor
UniProt: Q8TAQ5

Modified sites with a known effect (1):
- S68 phosphorylation: NTYETELsQWEMSDR | function: molecular association, regulation | protein binding: p53 (disrupted) | note: in response to DNA damage, ZNF420 (Apak) dissociates from p53 and activates p53-mediated apoptosis | PMID 19377469
